Text mining of the figure suggests these Homo sapiens genes: TRIM22, TRIM67, TRIM27, TRIM46, TRIM52, TRIM44, TRIM39, KY, CACTIN, CDK19, KIN, AN, WAS
Text mining of the figure suggests these Mus musculus genes: Trim67, Trim27, Trim46, Trim52, Trim44, Trim39, Ky, Cactin, Cdk19, Kin, Was

Caption: Relationship between TRIMs and NF-κB. TRIM proteins regulate the NF-κB pathway by affecting different target genes and play different roles in different cancers. Degradation of a target gene or protein knockdown is represented by a lightening of the color of the same pattern.TRIM22 binds to IκBα to accelerate the degradation of K48-linked ubiquitination, and forms a complex with IKKγ to promote the ubiquitination of K63 linked ubiquitination, which leads to the phosphorylation of IKKα/β and IκBα and activates the expression of NF-κB. TRIM67 binds to β-TrCP, competitively inhibits the binding of β-TrCP and IκBα, inhibits the degradation of IκBα, and inhibits the expression of NF-κB. TRIM27 interacts with IκBα to ubiquitinate it and inhibit its activity, leading to the activation of NF-κB. TRIM46 can interact with PPAR and activate the NF-κB signaling pathway through ubiquitination of PPAR. TRIM52 specifically activates NF-κB signaling and promotes the expression of TNFα and IL-6. TRIM44 knockdown upregulated CDK19, downregulated MMP1, and impaired TNFα-stimulated NF-κB-mediated transcriptional activity. TRIM39 stabilizes cactin through TNFα and inhibits the NF-κB-mediated signaling pathway.
Paper: The roles and targeting options of TRIM family proteins in tumor. Yuxin Zhang, et al. Front Pharmacol. 2022;13:999380. PMC9561884, F4
Pathway figure: Roles and targeting options of TRIM family proteins in tumor
